# BTLA
Organism: Homo sapiens
Identifier: Q7Z6A9
Protein name: B- and T-lymphocyte attenuator

Regulation collected from pathway and interaction resources:
TNFRSF14 (Tumor necrosis factor receptor superfamily member 14) activates BTLA [CellPhoneDB, HINT, HPRD, Lit-BM-17, Wang, connectomeDB2020, iTALK; PMID 16169851, 21982860, 15568026, 29061848]
CREB1 (Cyclic AMP-responsive element-binding protein 1) activates BTLA [SPIKE; PMID 20864035]
LCK (Tyrosine-protein kinase Lck) acts on BTLA [PhosphoSite; PMID 32437509]
VTCN1 (V-set domain-containing T-cell activation inhibitor 1) acts on BTLA [Cellinker, HPRD; PMID 12796776]
AR (Androgen receptor) regulates transcription of BTLA [HTRIdb; PMID 20610535]
FOXP3 (Forkhead box protein P3) regulates transcription of BTLA [HTRIdb; PMID 20554955]
Phosphorylation at Tyr226 by LCK [PhosphoSite]
Phosphorylation at Tyr243 by LCK [PhosphoSite]
Phosphorylation at Tyr257 by LCK [PhosphoSite]
Phosphorylation at Tyr282 by LCK [PhosphoSite]
Binding partners, no direction known: BTLA [DIP, HINT; PMID 19332782, 16169851, 31126984]; PTPN11 [HPRD, InnateDB; PMID 12796776]

Intercellular roles and location: adhesion, cell adhesion, cell surface, cell surface ligand, extracellular, intracellular, plasma membrane, plasma membrane transmembrane, receptor, transmembrane, transmembrane predicted
NetPath pathways: B cell receptor (BCR)